Pathway: S-adenosyl-L-methionine biosynthesis
Organism: Coxiella burnetii (strain RSA 331 / Henzerling II)

Class: Amino-acid biosynthesis

Sub-pathway: S-adenosyl-L-methionine from L-methionine
Step 1 of 1: S-adenosylmethionine synthase, gene metK (COXBURSA331_A0053), UniProt A9N9E2, EC 2.5.1.6
  L-methionine + ATP + H2O = S-adenosyl-L-methionine + phosphate + diphosphate [RHEA:21080]
  Cofactors: Mg(2+), K(+)
  Location: Cytoplasm
  Function: Catalyzes the formation of S-adenosylmethionine (AdoMet) from methionine and ATP. The overall synthetic reaction is composed of two sequential steps, AdoMet formation and the subsequent tripolyphosphate hydrolysis which occurs prior to release of AdoMet from the enzyme.
  Evidence for the pathway: by sequence model
